Regulon: HTCS_Ara-1 regulon
Species: Bacteroides plebeius DSM 17135
Database: RegPrecise 3
Biological process: Arabinan utilization
Effector: Arabinan
Regulator family: [Other]
Regulator locus tag: BACPLE_00642
Regulog: HTCS_Ara-1 - Bacteroidaceae
Regulator type: Transcription factor
Regulation mode: activator
Size: 5 genes in 2 operons
Method: comparative genomics reconstruction; positions are relative to the first gene's start codon

Regulated operons:
Operon susC_Ara-3-susD_Ara-3-BACPLE_00645-abn3
  Site: TATCCACCTATAAAATTCGTTTGTCCACCT at -224 (score 7.8)
  susC_Ara-3 (BACPLE_00643): TonB-dependent outer membrane transporter of arabinan oligosaccharides
  susD_Ara-3 (BACPLE_00644): Outer membrane polysaccharide binding protein for arabinan oligosaccharides
  BACPLE_00645: hypothetical protein
  abn3 (BACPLE_00646): Arabinan endo-1,5-alpha-L-arabinosidase
Operon abf2
  Site: TGTCCACCCAATAGAAAAATTTGTCCACCT at -153 (score 6.8)
  abf2 (BACPLE_00641): Alpha-N-arabinofuranosidase (EC 3.2.1.55)
